Source: MiMeDB, the Microbial Metabolites Database

## Reactions (main precursor => main product)
S-Adenosylmethionine => S-Adenosylhomocysteine; enzyme: Phosphatidyl-N-methylethanolamine N-methyltransferase; found in 1 microbe; source PathBank
S-Adenosylmethionine => S-Adenosylhomocysteine; enzyme: Phosphatidylethanolamine N-methyltransferase; found in 1 microbe; source PathBank
S-Adenosylmethionine => S-Adenosylhomocysteine; enzyme: Phosphatidylethanolamine N-methyltransferase; found in 1 microbe, among them Saccharomyces cerevisiae; source PathBank

Reaction type: Methylation